Organism: Mycobacterium tuberculosis (strain ATCC 25618 / H37Rv)

Sub-pathway: S-adenosyl-L-methionine from L-methionine
Step 1 of 1: S-adenosylmethionine synthase, gene metK (Rv1392), UniProt P9WGV1, EC 2.5.1.6
  L-methionine + ATP + H2O = S-adenosyl-L-methionine + phosphate + diphosphate [RHEA:21080]
  Cofactors: Mg(2+), K(+)
  Location: Cytoplasm
  Evidence for the pathway: by sequence model

Pathway: S-adenosyl-L-methionine biosynthesis (amino-acid biosynthesis) in Mycobacterium tuberculosis (strain ATCC 25618 / H37Rv).
